GDP-glucose biosynthesis

Organism: Homo sapiens
Source: HumanCyc 17.1

Reactions in order:
1. ATP + β-D-glucose => ADP + H+ + β-D-glucose 6-phosphate (EC 2.7.1.2; GLUCOKIN-RXN)
   enzyme: glucose phosphorylase, encoded by GCK; evidence: experimental, PMID 8325892. Note: In vertebrates there are four distinct isoenzymes of hexokinase designated hexokinase-1, hexokinase-2, hexokinase-3 and glucokinase. Hexokinase 1 to 3 are 100 kDa proteins thought to have arisen through duplication and tandem fusion of an ancestral hexokinase gene encoding a 50 kDa protein [PMID 12756287]. These enzymes catalyze the phosphorylation of glucose to glucose-6-phosphate [PMID 1637300]. Unlike hexokinases 1 to 3, glucokinase also known as hexokinase 4, is a 50 kDa enzyme. The G-10187 gene encoding the enzyme was shown to exist as a single copy containing 12 exons, including two tissue-specific first exons (one active in islet β-cells and the other active in liver) and one optional cassette exon which was expressed as a minor form in the liver [PMID 1354840]. Glucokinase catalyzes the initial step in utilization of glucose by both pancreatic β-cells and liver. It is also a major component of glucose sensing in pancreatic islet β-cells,which controls insulin secretion [PMID 12101177]. The role of hepatic glucokinase is to provide G-6-P for the synthesis of glycogen [PMID 16403021]. Pancreatic glucokinase is involved in the modulation of insulin secretion [PMID 8227324]. Alternative promoter usage enables the glucokinase gene to be regulated by insulin in the liver and glucose in the β-cell [PMID 2550428]. This facilitates a crucial feedback loop for maintaining glucose homeostasis that is subject to allosteric regulation. Glucokinase has a very large Km for glucose, ensuring that the enzyme is active only when glucose is abundant. Purified rat glucokinase preferred the α-anomer of D-glucose with significantly lower Km values and higher Vmax [PMID 3902008]. Similarly, glucokinase has a higher affinity for α-D-mannose than for β-D-mannose [PMID 6317500]. Maturity-onset diabetes of the young type II (MODY2) is a form of diabetes caused by defects in GCK function in both liver and pancreatic β cell as opposed to MODY, an autosomal dominant disease which begins in early life and is characterized by a defect in insulin secretion [PMID 11237213][PMID 12442280][PMID 8325892]. Familial hyperinsulinemic hypoglycemia type 3 (HHF3) also known as persistent hyperinsulinemic hypoglycemia of infancy (PHHI) or congenital hyperinsulinism is also caused by defects in GCK. It is the most common cause of persistent hypoglycemia in infancy which can cause brain damage if not treated early [PMID 9435328].
   enzyme: Putative hexokinase HKDC1, encoded by HKDC1
2. β-D-glucose 6-phosphate <=> α-D-glucose 6-phosphate (EC 5.1.3.15; GLUCOSE-6-PHOSPHATE-1-EPIMERASE-RXN)
   no enzyme is linked to this step in the database
3. α-D-glucose 6-phosphate <=> α-D-glucose 1-phosphate (EC 5.4.2.2; PHOSPHOGLUCMUT-RXN)
   enzyme: phosphoglucomutase, encoded by PGM2; activated by Mg2+ (allosteric); evidence: experimental, PMID 2533352. Note: Phosphoglucomutase is a phosphotransferase that functions in both glycolysis and gluconeogenesis by catalyzing the transfer of phosphate between the 1- and 6- positions of glucose. The enzyme participates in a number of metabolic pathways in the cell. There are two alleles in humans - phosphoglucomutase-1 and phosphoglucomutase-2, both of which are monomeric enzymes with a molecular weight of about 60 kDa. In most cell types the PGM1 isozyme predominates, representing about 90 % of the total PGM activity, except in red cells where PGM2 is a major isoenzyme. Both forms have been purified from red blood cells and placenta [PMID 2533352][PMID 2149596]. Characterization of the purified proteins showed that while PGM1 is a "true" phosphoglucomutase, being specific to mutate glucose monophosphates, PGM2 displays both phosphoribomutase and glucose 1,6-bisphosphate synthetic activities [PMID 2533352, 2149596].
   enzyme: phosphoglucomutase, encoded by PGM1; activated by Mg2+ (allosteric); located in cytoplasm; evidence: experimental, PMID 2533352. Note: Phosphoglucomutase is a phosphotransferase that functions in both glycolysis and gluconeogenesis by catalyzing the transfer of phosphate between the 1- and 6- positions of glucose. The enzyme participates in a number of metabolic pathways in the cell. There are two alleles in humans - phosphoglucomutase-1 and phosphoglucomutase-2, both of which are monomeric enzymes with a molecular weight of about 60 kDa. In most cell types the PGM1 isozyme predominates, representing about 90 % of the total PGM activity, except in red cells where PGM2 is a major isoenzyme. Both forms have been purified from red blood cells and placenta [PMID 2533352][PMID 2149596]. Characterization of the purified proteins showed that while PGM1 is a "true" phosphoglucomutase, being specific to mutate glucose monophosphates, PGM2 displays both phosphoribomutase and glucose 1,6-bisphosphate synthetic activities [PMID 2533352, 2149596].
4. α-D-glucose 1-phosphate + H+ + GTP => diphosphate + GDP-α-D-glucose (EC 2.7.7.34; 2.7.7.34-RXN)
   enzyme: glucose-1-phosphate guanylyltransferase, gene not recorded; inhibited by α-D-mannose 1-phosphate (competitive); evidence: experimental, PMID 6034677. Note: Mast cell tumors were shown to contain a MONOMER-13386 activity that was distinct from a glucose-1-phosphate uridylyltransferase activity that was also characterized from the same tissue [PMID 6034677]. The fraction containing the enzyme activity was partially purified on DEAE-cellulose, and characterized. The enzyme was specific to GTP, and was also able to catalyze, to a lesser extent, the formation of GDP-α-D-mannose from GTP and α-D-mannose 1-phosphate. The later had an inhibitory effect on synthesis of GDP-α-D-glucose [PMID 6034677].

Genes (4): GCK, HKDC1, PGM2, PGM1

Identifier: PWY-5661
Pathway class: GDP-sugar Biosynthesis
Evidence: computational, experimental
References: PMID 13876631

Summary:
About 50 different nucleoside diphosphate sugars have been isolated, and many of these have been shown to be intermediates in the biosynthesis of various types of complex carbohydrates [PMID 11082198]. These substances and the enzymes involved in their synthesis, i.e., the nucleoside diphosphate sugar pyrophosphorylases, have been found in many organisms, including microorganisms, plants and animals [PMID 6034677]. The biological synthesis of GDP-α-D-glucose was first described in 1961 in bovine mammary gland [PMID 13876631]. The authors found that it was synthesized from GTP and α-D-glucopyranose 1-phosphate by the enzyme MONOMER-13386, which they partially purified. A similar enzyme was partially purified from human mast cell tumors [PMID 6034677]. That enzyme also had GDP-D-mannose pyrophosphorylase activity. Surprisingly, no further work has focused on this enzyme since the 1967 publication. A dimeric ENZRXN-14249 (EC 2.7.7.13) has been purified from pig liver, and was shown to have higher activity with GDP-α-D-glucose (assayed in the reverse direction) than with GDP-α-D-mannose [PMID 7688733]. The purified small subunit from that enzyme was able to catalyze the ENZRXN-14249 activity on its own, but had no activity with α-D-glucopyranose 1-phosphate, prompting the authors to suggest that the (uncharacterized) large subunit may be responsible for the ENZRXN-14250 activity. This hypothesis has not been tested yet [PMID 11082198].
